anikasin biosynthetic gene cluster from Pseudomonas fluorescens (MIBiG BGC0001509)

Organism: Pseudomonas fluorescens (NCBI taxon 294)
Biosynthetic class: NRPS, Type I
Locus: NZ_LVEJ01000013.1, positions 116447-161212
Annotation: completeness unknown, quality questionable.

Compounds
anikasin: bioactivity: surfactant

Genes, in cluster order
A8O26_RS13955 (WP_064118557.1; 652 aa, - strand): MacB family efflux pump subunit. predicted role: transport
macA (A8O26_RS13960, WP_064118558.1; 382 aa, - strand): macrolide transporter subunit MacA. predicted role: transport
A8O26_RS13965 (WP_064118559.1; 5942 aa, - strand): non-ribosomal peptide synthase/polyketide synthase. predicted role: biosynthetic; domain order Condensation_Dual - AMP-binding - PCP - Condensation_LCL - AMP-binding - PCP - Condensation_Dual - AMP-binding - PCP - Condensation_LCL - AMP-binding - PCP - Condensation_LCL - AMP-binding - PCP - Thioesterase - Thioesterase
A8O26_RS13970 (WP_064118560.1; 4338 aa, - strand): non-ribosomal peptide synthetase. predicted role: biosynthetic; domain order Condensation_Dual - AMP-binding - PCP - Condensation_Dual - AMP-binding - PCP - Condensation_Dual - AMP-binding - PCP - Condensation_Dual - AMP-binding - PCP
A8O26_RS13975 (WP_064118561.1; 2136 aa, - strand): non-ribosomal peptide synthetase. predicted role: biosynthetic; domain order Condensation_Starter - AMP-binding - PCP - Condensation_Dual - AMP-binding - PCP
A8O26_RS13980 (WP_064118562.1; 264 aa, + strand): helix-turn-helix transcriptional regulator
A8O26_RS13985 (WP_064118563.1; 464 aa, + strand): efflux transporter outer membrane subunit. predicted role: transport
A8O26_RS13990 (WP_008079652.1; 201 aa, + strand): SCO family protein
A8O26_RS13995 (WP_064118564.1; 159 aa, + strand): copper chaperone PCu(A)C

Assembly line
Modules named Unk have no recorded position, so they may be out of order or listed twice.
Module Unk01 on A8O26_RS13965 (NRPS type1): adenylation selecting leucine [Structure-based inference; Mass spectrometry]
Module Unk02 on A8O26_RS13965 (NRPS type1): adenylation selecting alanine [Structure-based inference; Mass spectrometry]
Module Unk03 on A8O26_RS13965 (NRPS type1): adenylation selecting threonine [Structure-based inference; Mass spectrometry]
Module Unk04 on A8O26_RS13965 (NRPS type1): adenylation selecting leucine [Structure-based inference; Mass spectrometry]
Module Unk05 on A8O26_RS13965 (NRPS type1): adenylation selecting leucine [Structure-based inference; Mass spectrometry]
Module Unk06 on A8O26_RS13970 (NRPS type1): adenylation selecting serine [Structure-based inference; Mass spectrometry]
Module Unk07 on A8O26_RS13970 (NRPS type1): adenylation selecting leucine [Structure-based inference; Mass spectrometry]
Module Unk08 on A8O26_RS13970 (NRPS type1): adenylation selecting serine [Structure-based inference; Mass spectrometry]
Module Unk09 on A8O26_RS13970 (NRPS type1): adenylation selecting leucine [Structure-based inference; Mass spectrometry]
Module Unk10 on A8O26_RS13975 (NRPS type1): adenylation selecting isoleucine [Structure-based inference; Mass spectrometry]
Module Unk11 on A8O26_RS13975 (NRPS type1): adenylation selecting aspartic acid [Structure-based inference; Mass spectrometry]

References: PMID 28846366